Reaction: NADH + H+ + L-Lyxose <-> NAD+ + L-Arabitol (SABIO-RK)

Candida intermedia: aldehyde reductase (EC 1.1.1.21). Source: Multiple forms of xylose reductase in Candida intermedia: comparison of their functional properties using quantitative structure-activity relationships, steady-state kinetic analysis, and pH studies (PMID 14690376).
  L-Lyxose + NADH => L-Arabitol + NAD+; rate law Michaelis-Menten; pH 7, 25 °C; kcat/Km(L-Lyxose) 4.6e+04 M^-1 s^-1, Km(L-Lyxose) 0.000144 M, kcat 6.6 s^-1, concentration(NADH) 0.00022 M